MNXR185873: reaction in the MetaNetX namespace

Reaction: CO2 (MNXM13) + 4 a reduced two electron carrier (MNXM36) + firefly L-luciferin (MNXM745494) + H2O (WATER) = L-cysteine (MNXM738068) + 2-amino-3-[(2,5-dihydroxyphenyl)sulfanyl]propanoate (MNXM818569) + 4 Acceptor (MNXM8975)
Not balanced or not checked.
Compounds:
- CO2 (MNXM13; chebi:16526), CO2, charge 0, SMILES O=C=O
- a reduced two electron carrier (MNXM36; metacycM:Donor-H2), H4*, charge 0, SMILES [H][*]([H])([H])[H]
- firefly L-luciferin (MNXM745494; chebi:138329), C11H7N2O3S2, charge -1, SMILES O=C([O-])[C@@H]1CSC(C2=NC3=C(C=C(O)C=C3)S2)=N1
- H2O (WATER; mnx:WATER), H2O, charge 0, SMILES [H]O[H]
- L-cysteine (MNXM738068; chebi:35235), C3H7NO2S, charge 0, SMILES [NH3+][C@@H](CS)C(=O)[O-]
- 2-amino-3-[(2,5-dihydroxyphenyl)sulfanyl]propanoate (MNXM818569; metacycM:CPD-20209), C9H11NO4S, charge 0, SMILES [NH3+]C(CSC1=CC(O)=CC=C1O)C(=O)[O-]
- Acceptor (MNXM8975; keggC:C00028)

The same reaction in each source database:
- MetaCyc RXN-18843: 2-amino-3-[(2,5-dihydroxyphenyl)sulfanyl]propanoate + L-cysteine + 4 an oxidized electron carrier => L-firefly luciferin + CO2 + H2O + H+ + 4 a reduced two electron carrier
- ModelSEED rxn44680: L-Cysteine + 4 Acceptor + 2-amino-3-[(2,5-dihydroxyphenyl)sulfanyl]propanoate = H2O + CO2 + H+ + 4 Donor-H2 + (4R)-2-(6-hydroxy-1,3-benzothiazol-2-yl)-4,5-dihydro-1,3-thiazole-4-carboxylate
